Unasnemab (USAN/INN)
KEGG drug D12649

Properties:
  Formula: C6420H9946N1726O2012S44
  Exact mass: 144821.6728
  Mol weight: 144910.8822
  Type: Peptide Monoclonal antibody
  Sequence: (Heavy chain) EVQLVESGGG LVQPGRSLRL SCTASGFTFS DAWMDWVRQA PGKGLEWVAE IRSKANNHAT YYAESVKGRF TISRDDSKSI VYLQMNSLRT EDTALYYCTR RDGAYWGKGT TVTVSSASTK GPSVFPLAPS SKSTSGGTAA LGCLVKDYFP EPVTVSWNSG ALTSGVHTFP AVLQSSGLYS LSSVVTVPSS SLGTQTYICN VNHKPSNTKV DKKVEPKSCD KTHTCPPCPA PELLGGPSVF LFPPKPKDTL MISRTPEVTC VVVDVSHEDP EVKFNWYVDG VEVHNAKTKP REEQYNSTYR VVSVLTVLHQ DWLNGKEYKC KVSNKALPAP IEKTISKAKG QPREPQVYTL PPSRDELTKN QVSLTCLVKG FYPSDIAVEW ESNGQPENNY KTTPPVLDSD GSFFLYSKLT VDKSRWQQGN VFSCSVMHEA LHNHYTQKSL SLSPGK (Light chain) DIQMTQSPSS VSASVGDRVT ITCRASQDIS SYLNWYQQKP GKAPKLLIYY TSRLHSGVPS RFSGSGSGTD FTLTISSLQP EDFASYFCQQ LNTLPWTFGG GTKVEMERTV AAPSVFIFPP SDEQLKSGTA SVVCLLNNFY PREAKVQWKV DNALQSGNSQ ESVTEQDSKD STYSLSSTLT LSKADYEKHK VYACEVTHQG LSSPVTKSFN RGEC (Disulfide bridge: H22-H98, H143-H199, H219-L214, H225-H'225, H228-H'228, H260-H320, H366-H424, H'22-H'98, H'143-H'199, H'219-L'214, H'260-H'320, H'366-H'424, L23-L88, L134-L194, L'23-L'88, L'134-L'194)

Efficacy:
  Neuroprotectant, Anti-repulsive guidance molecule RGMa antibody

Targets:
  RGMA

Pathways of the targets:
  TGF-beta signaling pathway (hsa04350)
  Axon guidance (hsa04360)

Classification:
  Target-based classification of drugs > Not elsewhere classified > Organismal systems > Nervous system > RGMA

Comment:
  Treatment of spinal cord injury

Cross-references:
  CAS: 2379805-59-9
